TYR (Homo sapiens): relations recorded in Comparative Toxicogenomics Database
Gene-to-gene relations here were derived automatically, often by joining two papers through a shared chemical. They need not mean that one gene acts on the other.

TYR catalyses a step that follows the step catalysed by SLC22A1 [PMID 18001220, 24947867]; SLC23A2 [PMID 20685355]; SLCO1A2 [PMID 18001220, 24947867]; SLCO1B1 [PMID 18001220, 24947867]; SLCO1B3 [PMID 18001220, 24947867]; SLCO2A1 [PMID 18001220, 24947867]; SLCO2B1 [PMID 18001220, 24947867]; SLCO5A1 [PMID 18001220, 24947867].
TYR catalyses a step that precedes the step catalysed by GSTA1 [PMID 8886613, 9084911, 15946636, 20685355]; GSTA2 [PMID 9084911, 9877184, 15946636, 20685355]; GSTA4 [PMID 14727915, 20685355]; GSTM1 [PMID 6095330, 7826396, 8886613, 9084911, 9545290, 10973735 and 1 more]; GSTM2 [PMID 8924604, 10858281, 20685355]; GSTM3 [PMID 9545290, 20685355]; GSTP1 [PMID 7826396, 8886613, 9877184, 20685355]; GSTT1 [PMID 14727918, 20685355]; GSTZ1 [PMID 1846734, 20685355]; IL1B [PMID 20685355]; MPO [PMID 20685355].
TYR changes the state of ABCC1 [PMID 15579473, 20685355]; AKR1B1 [PMID 11306073, 20685355]; ALB [PMID 20685355, 23791970]; AS3MT [PMID 20685355, 22955273, 25349987]; ATF4 [PMID 20685355, 24515801]; ATP5PF [PMID 15949477, 20685355]; BCL2 [PMID 17136320, 20685355]; BID [PMID 16219905, 19464277, 20685355, 23660334]; CASP3 [PMID 12140745, 18594523, 19464277, 20685355, 23660334, 24036456 and 1 more]; CASP7 [PMID 20685355, 24515801]; CASP8 [PMID 20685355, 24515801]; CCL2 [PMID 10919993, 20685355]; CCL5 [PMID 10919993, 20685355]; CXCL8 [PMID 10919993, 20457211, 20685355]; CYP3A4 [PMID 18206979, 20685355]; GAPDH [PMID 20685355, 21827172]; GSTA1 [PMID 12147362, 20685355]; GSTA3 [PMID 15454730, 15595823, 20685355]; GSTM1 [PMID 20685355, 22085405]; GSTZ1 [PMID 9396740, 11327815, 12852784, 15173170, 20685355]; HRAS [PMID 9345283, 20685355]; IFNG [PMID 17079650, 18214930, 20685355]; IL10 [PMID 18214930, 20685355]; IL13 [PMID 17079650, 18214930, 20685355]; IL2 [PMID 20685355, 22429591].
TYR changes the state of IL4 [PMID 18214930, 20685355]; IL6 [PMID 17079650, 20685355]; MMP2 [PMID 11929863, 15147517, 17561096, 20685355]; MMP9 [PMID 15147517, 17015178, 20685355]; NFKB1 [PMID 17640567, 20685355]; PARP1 [PMID 14660655, 16112521, 20685355, 24036456, 24100277, 24515801 and 1 more]; PRNP [PMID 19697239, 20685355]; PTK2 [PMID 12140745, 14660655, 16124896, 17640567, 17888894, 18594523 and 7 more]; RELA [PMID 17640567, 20685355]; SIRT1 [PMID 20685355]; SOD1 [PMID 20685355, 31162603]; TNF [PMID 17079650, 20685355]; TP53 [PMID 12807757, 17136320, 20685355, 22886373].
TYR controls consumption of 3-(3,4-dihydroxyphenyl)propanoic acid [PMID 20685355]; 3-phenylpropionic acid [PMID 20685355]; L-ascorbic acid [PMID 20685355]; L-dopa [PMID 5294951, 23053666]; NAD [PMID 20685355]; caffeic acid [PMID 20685355]; chelidonine [PMID 20685355]; chlorogenic acid [PMID 20685355]; ethanol [PMID 20685355]; ferulic acid [PMID 20685355]; p-Coumaric acid [PMID 20685355]; p-coumaric acid [PMID 20685355]; phenethyl caffeate [PMID 20685355, 21458432]; quercetin [PMID 18001220]; trans-cinnamic acid [PMID 20685355].
TYR controls expression of PLD1.
TYR controls production of glutathione [PMID 20685355]; melanins [PMID 11092760, 23053666]; reactive oxygen species [PMID 20685355].
TYR has its expression controlled by AHR [PMID 20973933]; ALDH1A1 [PMID 23489423].
TYR is affected by (+)-artemisinic acid [PMID 23063590]; 2,3,7,8-tetrachlorodibenzodioxine [PMID 20973933]; 2-(2-amino-3-methoxyphenyl)chromen-4-one [PMID 28601556, 28849034]; 2-palmitoylglycerol [PMID 37199045]; 4-hydroxynon-2-enal [PMID 23489423]; 9-cis-retinal [PMID 23489423]; 9-cis-retinoic acid [PMID 23489423]; Copper [PMID 23053666, 23700242]; LY294002 [PMID 28849034]; Lactic Acid [PMID 30851411]; N-[2-(4-bromocinnamylamino)ethyl]isoquinoline-5-sulfonamide [PMID 30849679]; Omeprazole [PMID 25337692]; Resveratrol [PMID 17460731, 23557933]; SB 203580 [PMID 28601556]; Zinc deficiency [PMID 23700242]; actinomycin D [PMID 14717847]; afzelin [PMID 27287415]; amentoflavone [PMID 17473463]; amikacin [PMID 23416261]; bathocuproine disulfonic acid [PMID 11092760]; beta-ionone [PMID 27226631]; bis(2-chloroethyl) sulfide [PMID 31785464]; bisphenol F [PMID 31601247]; cannabidiol [PMID 28601556]; chlorpromazine [PMID 25449126].
TYR is affected by colforsin daropate hydrochloride [PMID 17460731, 23700242, 28601556, 28849034]; copper(II) chloride [PMID 11092760]; cyanamide [PMID 23489423]; cycloheximide [PMID 14717847]; dimercaprol [PMID 16928136]; emodin [PMID 26972667]; ethylenediamine [PMID 20685355]; fulvestrant [PMID 31601247]; glutathione [PMID 20685355]; hydroquinone [PMID 23738040]; kojic acid [PMID 23738040]; nicotinamide [PMID 23738040]; quercetin [PMID 14717847, 21290442]; resorcinol [PMID 29621941, 30849679]; valproic acid [PMID 27188386]; vemurafenib [PMID 26640592]; wortmannin [PMID 28849034].